A drug

Properties
Formula: C2000H3059N559O610S31
Exact mass: 45658.6873
Mol weight: 45688.15

Efficacy
Anti-inflammatory, Antithrombotic, Profibrinalytic

Class
Blood modifier agent
DG01950  Antithrombotic agent
DG01707  Fibrinolytic

The drug described above: Drotrecogin alfa (activated) (USAN)
KEGG drug D03918
Also called: Drotrecogin alfa; Xigris (TN)

Classification
Anatomical Therapeutic Chemical (ATC) classification > B BLOOD AND BLOOD FORMING ORGANS > B01 ANTITHROMBOTIC AGENTS > B01A ANTITHROMBOTIC AGENTS > B01AD Enzymes > B01AD10 Drotrecogin alfa (activated)
Drug groups > Blood modifier agent > DG01950  Antithrombotic agent > DG01707  Fibrinolytic

Comment
recombinant human activated protein C
treatment of sepsis, stroke, and acute thrombotic diseases with high mortality and/or morbidity
ATC code: B01AD10

Cross-references
CAS: 98530-76-8
PubChem: 47205907
